MNXR206573: reaction in the MetaNetX namespace

Reaction: 4-hydroperoxy-H4-neuroprostane = 4-hydroxy-E4-neuroprostane + H2O
Not balanced or not checked.

The same reaction in each source database:
- VMH RE2865C: 2 h + 4-hydroperoxy-H4-neuroprostane => Water + 4-hydroxy-E4-neuroprostane
